Gluconeogenesis in Streptococcus pyogenes serotype M12 (strain MGAS9429)

Class: Carbohydrate biosynthesis

Member: Glucose-6-phosphate isomerase, gene pgi (MGAS9429_Spy0187), UniProt Q1JNM4, EC 5.3.1.9
  alpha-D-glucose 6-phosphate = beta-D-fructose 6-phosphate [RHEA:11816]
  Location: Cytoplasm
  Function: Catalyzes the reversible isomerization of glucose-6-phosphate to fructose-6-phosphate.
  Evidence for the pathway: by sequence model
Member: Triosephosphate isomerase, gene tpiA (MGAS9429_Spy0499), UniProt Q1JMR2, EC 5.3.1.1
  D-glyceraldehyde 3-phosphate = dihydroxyacetone phosphate [RHEA:18585]
  Location: Cytoplasm
  Evidence for the pathway: by sequence model
